Pathway figure: PGK1-coupled HSP90 stabilizes GSK3B expression to regulate the stemness of breast cancer stem cells
Paper: PGK1-coupled HSP90 stabilizes GSK3β expression to regulate the stemness of breast cancer stem cells. Wei Tang, et al. Cancer Biol Med. 2022 Apr 15;19(4):486-503. PMC9088184, F6
Automatic matches of the figure's words to Homo sapiens gene names (unchecked): CTNNB1, GSK3B, PGK1
Automatic matches of the figure's words to Mus musculus gene names (unchecked): Ctnnb1, Gsk3b, Pgk1

Caption: Schematic of the distinct effects of HND-1 and 17-AAG on stemness of breast cancer by affecting Hsp90 regulation of glycogen synthase kinase-3 (GSK3β). The 17-AAG and HDN-1 had distinct effects on Hsp90-PGK1 interaction, resulting in different changes and the instability of GSK3β. They all inhibited AKT expression and its phosphorylation. HDN-1 significantly inhibited the Wnt-β-catenin cascade, yet 17-AAG did not affect the signaling pathway, leading to different effects on the stemness of breast cancer.
